E3 ubiquitin ligase: HERC2 (HECT and RLD domain containing E3 ubiquitin protein ligase 2)
Species: Homo sapiens
Database: UbiBrowser, known E3 ligase substrates
Description: E3 family: HECT

Substrates (6):
- SUMO1 (small ubiquitin like modifier 1): Here, we describe a protocol for biochemical and structural analysis of the ZZ domain of human E3 ubiquitin ligase HERC2 (HERC2ZZ) and its interaction with its ligands: the N-terminal tails of histone H3 and SUMO1; PMID 33377049
- XPA (XPA, DNA damage recognition and repair factor): Ubiquitination and proteolysis of XPA are inhibited by DNA damage that promotes tight association of the protein with chromatin and its dissociation from the HERC2 E3 ligase; PMID 21193487
- NEURL4 (neuralized E3 ubiquitin protein ligase 4): PMID 22261722
- USP20 (ubiquitin specific peptidase 20): PMID 25355518
- BRCA1 (BRCA1 DNA repair associated): HERC2 is an E3 ligase that targets BRCA1 for degradation.Conversely, BARD1 protects BRCA1 from HERC2-mediated ubiquitination; PMID 20631078
- RNF8 (ring finger protein 8): Indeed, we provide evidence that HERC2 facilitates assembly of the ubiquitin-conjugating enzyme Ubc13 with RNF8, thereby promoting DNA damage-induced formation of Lys 63-linked ubiquitin chains.; PMID 20023648
